# Gamma-aminobutyric acid type B receptor subunit 2 (gene GABBR2, UniProt O75899, HMDBP07707, locus 9q22.1-q22.3); also called G-protein coupled receptor 51, GABA-B receptor 2, GABA-B-R2, GABA-BR2, GABABR2, Gb2, HG20

Organism: Homo sapiens
Location: Cell membrane; Multi-pass membrane protein; Multi-pass membrane protein; Cell junction; synapse; postsynaptic cell membrane
General function: Involved in G-protein coupled receptor activity
Specific function: Receptor for GABA. The activity of this receptor is mediated by G-proteins that inhibit adenylyl cyclase activity, stimulates phospholipase A2, activates potassium channels, inactivates voltage-dependent calcium-channels and modulates inositol phospholipids hydrolysis. Plays a critical role in the fine-tuning of inhibitory synaptic transmission. Pre-synaptic GABA-B-R inhibit neurotransmitter release by down-regulating high- voltage activated calcium channels, whereas postsynaptic GABA-B-R decrease neuronal excitability by activating a prominent inwardly rectifying potassium (Kir) conductance that underlies the late inhibitory postsynaptic potentials. Not only implicated in synaptic inhibition but also in hippocampal long-term potentiation, slow wave sleep, muscle relaxation and antinociception
Domains: ANF_receptor (PF01094), 7tm_3 (PF00003)

## Associated metabolites
Calcium; gamma-Aminobutyric acid; Baclofen (PMID 10658574, 15235087, 8388192, 10751439, 19303900, 10328880, 10545129)

## Gene Ontology
Component: membrane part; intrinsic to membrane; integral to membrane; cell part
Function: gaba-b receptor activity; g-protein coupled receptor activity; glutamate receptor activity; transmembrane receptor activity; receptor activity; signal transducer activity; molecular transducer activity
Process: signaling; signaling pathway; cell surface receptor linked signaling pathway; g-protein coupled receptor protein signaling pathway

## References
PMID 15489334, PMID 15164053, PMID 15822905, PMID 9872316, PMID 10773016, PMID 10087195, PMID 10328880, PMID 10727622, PMID 10075644